Speg (MGI:MGI:109282)
GO-CAM causal activity model. Organism: Mus musculus.

Annotated activities:
- Speg acts causally upstream of or within cardiac muscle cell development [mutant phenotype: PMID 19118250]
- Speg acts causally upstream of or within in utero embryonic development [mutant phenotype: PMID 19118250]
- Speg acts causally upstream of or within respiratory system development [mutant phenotype: PMID 19118250]
- Speg acts causally upstream of or within circulatory system development [mutant phenotype: PMID 19118250]